Hierarchy: Enzymes (part 23 of 31)
KEGG BRITE hierarchy ko01000

[3. Hydrolases]
      K05365 mrcB; penicillin-binding protein 1B [EC:2.4.99.28 3.4.16.4]
      K05366 mrcA; penicillin-binding protein 1A [EC:2.4.99.28 3.4.16.4]
      K05515 mrdA; penicillin-binding protein 2 [EC:3.4.16.4]
      K07258 dacC, dacA, dacD; serine-type D-Ala-D-Ala carboxypeptidase (penicillin-binding protein 5/6) [EC:3.4.16.4]
      K07259 dacB; serine-type D-Ala-D-Ala carboxypeptidase/endopeptidase (penicillin-binding protein 4) [EC:3.4.16.4 3.4.21.-]
      K12555 pbp2A; penicillin-binding protein 2A [EC:2.4.99.28 3.4.16.4]
      K18770 pbpD; penicillin-binding protein 4 [EC:2.4.99.28 3.4.16.4]
      K18988 ampH; serine-type D-Ala-D-Ala carboxypeptidase/endopeptidase [EC:3.4.16.4 3.4.21.-]
      K21464 pbpG; penicillin-binding protein 2D [EC:2.4.99.28 3.4.16.4]
      K21469 pbp4b; serine-type D-Ala-D-Ala carboxypeptidase [EC:3.4.16.4]
    3.4.16.5 carboxypeptidase C
      K13289 CTSA, CPY; cathepsin A (carboxypeptidase C) [EC:3.4.16.5]
    3.4.16.6 carboxypeptidase D
      K01288 KEX1; carboxypeptidase D [EC:3.4.16.6]
  3.4.17 Metallocarboxypeptidases
    3.4.17.1 carboxypeptidase A
      K08779 CPA1; carboxypeptidase A1 [EC:3.4.17.1]
      K08780 CPA3; carboxypeptidase A3 [EC:3.4.17.1]
      K08781 CPA5; carboxypeptidase A5 [EC:3.4.17.1]
      K08782 CPA6; carboxypeptidase A6 [EC:3.4.17.1]
    3.4.17.2 carboxypeptidase B
      K01291 CPB1; carboxypeptidase B [EC:3.4.17.2]
    3.4.17.3 lysine carboxypeptidase
      K01292 CPN1; carboxypeptidase N catalytic subunit [EC:3.4.17.3]
    3.4.17.4 Gly-Xaa carboxypeptidase
      K01293 E3.4.17.4; Gly-Xaa carboxypeptidase [EC:3.4.17.4]
    3.4.17.6 alanine carboxypeptidase
    3.4.17.8 muramoylpentapeptide carboxypeptidase
    3.4.17.10 carboxypeptidase E
      K01294 CPE; carboxypeptidase E [EC:3.4.17.10]
    3.4.17.11 glutamate carboxypeptidase
      K01295 cpg; glutamate carboxypeptidase [EC:3.4.17.11]
    3.4.17.12 carboxypeptidase M
      K01296 CPM; carboxypeptidase M [EC:3.4.17.12]
    3.4.17.13 muramoyltetrapeptide carboxypeptidase
      K01297 ldcA; muramoyltetrapeptide carboxypeptidase [EC:3.4.17.13]
      K13694 mepS, spr; murein DD-endopeptidase / murein LD-carboxypeptidase [EC:3.4.-.- 3.4.17.13]
    3.4.17.14 zinc D-Ala-D-Ala carboxypeptidase
      K07260 vanY; zinc D-Ala-D-Ala carboxypeptidase [EC:3.4.17.14]
      K08640 E3.4.17.14; zinc D-Ala-D-Ala carboxypeptidase [EC:3.4.17.14]
      K18866 vanXY; zinc D-Ala-D-Ala dipeptidase/carboxypeptidase [EC:3.4.13.22 3.4.17.14]
    3.4.17.15 carboxypeptidase A2
      K01298 CPA2; carboxypeptidase A2 [EC:3.4.17.15]
    3.4.17.16 membrane Pro-Xaa carboxypeptidase
    3.4.17.17 tubulinyl-Tyr carboxypeptidase
      K23355 VASH; tubulinyl-Tyr carboxypeptidase [EC:3.4.17.17]
      K27676 MATCAP1, TMCP1; tubulin metallocarboxypeptidase 1 [EC:3.4.17.17]
    3.4.17.18 carboxypeptidase T
      K05996 cpt; carboxypeptidase T [EC:3.4.17.18]
    3.4.17.19 carboxypeptidase Taq
      K01299 E3.4.17.19; carboxypeptidase Taq [EC:3.4.17.19]
    3.4.17.20 carboxypeptidase U
      K01300 CPB2; carboxypeptidase B2 [EC:3.4.17.20]
    3.4.17.21 glutamate carboxypeptidase II
      K01301 NAALAD; N-acetylated-alpha-linked acidic dipeptidase [EC:3.4.17.21]
      K14592 FOLH1, GCPII; glutamate carboxypeptidase II (folate hydrolase 1) [EC:3.4.17.21]
    3.4.17.22 metallocarboxypeptidase D
      K07752 CPD; carboxypeptidase D [EC:3.4.17.22]
    3.4.17.23 angiotensin-converting enzyme 2
      K09708 ACE2, ACEH; angiotensin-converting enzyme 2 [EC:3.4.17.23]
    3.4.17.24 tubulin-glutamate carboxypeptidase
      K23435 AGTPBP1, CCP1; cytosolic carboxypeptidase protein 1 [EC:3.4.17.24]
      K23436 AGBL1, CCP4; cytosolic carboxypeptidase protein 4 [EC:3.4.17.24]
      K23438 AGBL5, CCP5; cytosolic carboxypeptidase protein 5 [EC:3.4.17.24]
      K23439 AGBL4, CCP6; cytosolic carboxypeptidase protein 6 [EC:3.4.17.24]
    3.4.17.25 glutathione-S-conjugate glycine hydrolase
      K25587 E3.4.17.25; glutathione-S-conjugate glycine hydrolase [EC:3.4.17.25]
  3.4.18 Cysteine-type carboxypeptidases
    3.4.18.1 cathepsin X
      K08568 CTSZ; cathepsin X [EC:3.4.18.1]
  3.4.19 Omega peptidases
    3.4.19.1 acylaminoacyl-peptidase
      K01303 APEH; acylaminoacyl-peptidase [EC:3.4.19.1]
    3.4.19.2 peptidyl-glycinamidase
    3.4.19.3 pyroglutamyl-peptidase I
      K01304 PGPEP1, pcp; pyroglutamyl-peptidase [EC:3.4.19.3]
    3.4.19.5 beta-aspartyl-peptidase
      K13051 ASRGL1, iaaA; L-asparaginase / beta-aspartyl-peptidase [EC:3.5.1.1 3.4.19.5]
    3.4.19.6 pyroglutamyl-peptidase II
      K01306 TRHDE; pyroglutamyl-peptidase II [EC:3.4.19.6]
    3.4.19.7 N-formylmethionyl-peptidase
    3.4.19.9 folate gamma-glutamyl hydrolase
      K01307 GGH; gamma-glutamyl hydrolase [EC:3.4.19.9]
    3.4.19.11 gamma-D-glutamyl-meso-diaminopimelate peptidase
      K01308 yqgT; g-D-glutamyl-meso-diaminopimelate peptidase [EC:3.4.19.11]
    3.4.19.12 ubiquitinyl hydrolase 1
      K01309 MINDY1_2; ubiquitin carboxyl-terminal hydrolase MINDY-1/2 [EC:3.4.19.12]
      K05609 UCHL3, YUH1; ubiquitin carboxyl-terminal hydrolase L3 [EC:3.4.19.12]
      K05610 UCHL5, UCH37; ubiquitin carboxyl-terminal hydrolase L5 [EC:3.4.19.12]
      K05611 UCHL1; ubiquitin carboxyl-terminal hydrolase L1 [EC:3.4.19.12]
      K08588 BAP1, UCHL2; ubiquitin carboxyl-terminal hydrolase BAP1 [EC:3.4.19.12]
      K08601 CYLD, USLP2; ubiquitin carboxyl-terminal hydrolase CYLD [EC:3.4.19.12]
      K09602 OTUB1; ubiquitin thioesterase protein OTUB1 [EC:3.4.19.12]
      K09603 OTUB2; ubiquitin thioesterase protein OTUB2 [EC:3.4.19.12]
      K11366 USP22_27_51, UBP8; ubiquitin carboxyl-terminal hydrolase 22/27/51 [EC:3.4.19.12]
      K11832 USP1; ubiquitin carboxyl-terminal hydrolase 1 [EC:3.4.19.12]
      K11833 USP2; ubiquitin carboxyl-terminal hydrolase 2 [EC:3.4.19.12]
      K11834 USP44_49; ubiquitin carboxyl-terminal hydrolase 44/49 [EC:3.4.19.12]
      K11835 USP4_11, UBP12; ubiquitin carboxyl-terminal hydrolase 4/11 [EC:3.4.19.12]
      K11836 USP5_13, UBP14; ubiquitin carboxyl-terminal hydrolase 5/13 [EC:3.4.19.12]
      K11837 USP6_32; ubiquitin carboxyl-terminal hydrolase 6/32 [EC:3.4.19.12]
      K11838 USP7, UBP15; ubiquitin carboxyl-terminal hydrolase 7 [EC:3.4.19.12]
      K11839 USP8, UBP5; ubiquitin carboxyl-terminal hydrolase 8 [EC:3.4.19.12]
      K11840 USP9_24; ubiquitin carboxyl-terminal hydrolase 9/24 [EC:3.4.19.12]
      K11841 USP10, UBP3; ubiquitin carboxyl-terminal hydrolase 10 [EC:3.4.19.12]
      K11842 USP12_46; ubiquitin carboxyl-terminal hydrolase 12/46 [EC:3.4.19.12]
      K11843 USP14, UBP6; ubiquitin carboxyl-terminal hydrolase 14 [EC:3.4.19.12]
      K11844 USP16_45; ubiquitin carboxyl-terminal hydrolase 16/45 [EC:3.4.19.12]
      K11845 USP17, DUB3; ubiquitin carboxyl-terminal hydrolase 17 [EC:3.4.19.12]
      K11846 USP18_41; ubiquitin carboxyl-terminal hydrolase 18/41 [EC:3.4.19.12]
      K11847 USP19; ubiquitin carboxyl-terminal hydrolase 19 [EC:3.4.19.12]
      K11848 USP20_33; ubiquitin carboxyl-terminal hydrolase 20/33 [EC:3.4.19.12]
      K11849 USP25; ubiquitin carboxyl-terminal hydrolase 25 [EC:3.4.19.12]
      K11850 USP26_29_37; ubiquitin carboxyl-terminal hydrolase 26/29/37 [EC:3.4.19.12]
      K11851 USP30; ubiquitin carboxyl-terminal hydrolase 30 [EC:3.4.19.12]
      K11852 USP31; ubiquitin carboxyl-terminal hydrolase 31 [EC:3.4.19.12]
      K11853 USP34; ubiquitin carboxyl-terminal hydrolase 34 [EC:3.4.19.12]
      K11854 USP35_38; ubiquitin carboxyl-terminal hydrolase 35/38 [EC:3.4.19.12]
      K11855 USP36_42; ubiquitin carboxyl-terminal hydrolase 36/42 [EC:3.4.19.12]
      K11856 USP43; ubiquitin carboxyl-terminal hydrolase 43 [EC:3.4.19.12]
      K11857 USP47; ubiquitin carboxyl-terminal hydrolase 47 [EC:3.4.19.12]
      K11858 USP48; ubiquitin carboxyl-terminal hydrolase 48 [EC:3.4.19.12]
      K11859 TNFAIP3, A20, OTUD7C; tumor necrosis factor, alpha-induced protein 3 [EC:3.4.19.12]
      K11860 OTUD7A_B; OTU domain-containing protein 7 [EC:3.4.19.12]
      K11861 VCPIP1, VCIP135; deubiquitinating protein VCIP135 [EC:3.4.19.12]
      K11862 ZRANB1, TRABID; ubiquitin thioesterase ZRANB1 [EC:3.4.19.12]
      K11866 STAMBP, AMSH; STAM-binding protein [EC:3.4.19.12]
      K11867 STAMBPL1; AMSH-like protease [EC:3.4.19.12]
      K11869 USP40; ubiquitin carboxyl-terminal hydrolase 40 [EC:3.4.19.12]
      K11870 UBP1; ubiquitin carboxyl-terminal hydrolase 1 [EC:3.4.19.12]
      K11871 UBP7_11; ubiquitin carboxyl-terminal hydrolase 7/11 [EC:3.4.19.12]
      K11872 UBP9_13; ubiquitin carboxyl-terminal hydrolase 9/13 [EC:3.4.19.12]
      K11873 UBP10; ubiquitin carboxyl-terminal hydrolase 10 [EC:3.4.19.12]
      K11874 UBP16; ubiquitin carboxyl-terminal hydrolase 16 [EC:3.4.19.12]
      K11986 USP3; ubiquitin carboxyl-terminal hydrolase 3 [EC:3.4.19.12]
      K12655 OTUD5, DUBA; OTU domain-containing protein 5 [EC:3.4.19.12]
      K13716 OTUD1; OTU domain-containing protein 1 [EC:3.4.19.12]
      K13717 OTUD3; OTU domain-containing protein 3 [EC:3.4.19.12]
      K13718 OTUD4; OTU domain-containing protein 4 [EC:3.4.19.12]
      K15235 JOSD; josephin [EC:3.4.19.12]
      K18342 OTUD6; OTU domain-containing protein 6 [EC:3.4.19.12]
      K18343 OTULIN; ubiquitin thioesterase otulin [EC:3.4.19.12]
      K21075 UL36, UL48; Herpesviridae large tegument protein deneddylase [EC:3.4.19.12 3.4.22.-]
      K21122 USP28; ubiquitin carboxyl-terminal hydrolase 28 [EC:3.4.19.12]
      K21343 USP15; ubiquitin carboxyl-terminal hydrolase 15 [EC:3.4.19.12]
      K21634 USP21; ubiquitin carboxyl-terminal hydrolase 21 [EC:3.4.19.12]
      K22647 MINDY3_4; ubiquitin carboxyl-terminal hydrolase MINDY-3/4 [EC:3.4.19.12]
      K22763 DESI2, PPPDE1; deubiquitinase DESI2 [EC:3.4.19.12]
      K22972 BPLF1; Lymphocryptovirus large tegment protein deneddylase [EC:3.4.19.12]
      K24134 ZUP1, ZUFSP; zinc finger-containing ubiquitin peptidase 1 [EC:3.4.19.12]
      K25013 nsp3; SARS coronavirus non-structural protein 3 [EC:3.4.19.12]
      K25347 L; Orthonairovirus RNA-dependent RNA polymerase L [EC:2.7.7.48 3.4.19.12]
      K25924 nsP3; Alphacoronavirus papain-like proteinase 1/2 [EC:3.4.19.12 3.4.22.-]
      K27920 USP54; ubiquitin carboxyl-terminal hydrolase 54 [EC:3.4.19.12]
      K28833 USP50; ubiquitin carboxyl-terminal hydrolase 50 [EC:3.4.19.12]
    3.4.19.13 glutathione gamma-glutamate hydrolase
      K00681 ggt; gamma-glutamyltranspeptidase / glutathione hydrolase [EC:2.3.2.2 3.4.19.13]
      K18592 GGT1_5, CD224; gamma-glutamyltranspeptidase / glutathione hydrolase / leukotriene-C4 hydrolase [EC:2.3.2.2 3.4.19.13 3.4.19.14]
    3.4.19.14 leukotriene-C4 hydrolase
      K18592 GGT1_5, CD224; gamma-glutamyltranspeptidase / glutathione hydrolase / leukotriene-C4 hydrolase [EC:2.3.2.2 3.4.19.13 3.4.19.14]
    3.4.19.15 desampylase
      K20110 JAMM1; desampylase [EC:3.4.19.15]
    3.4.19.16 glucosinolate gamma-glutamyl hydrolase
      K22314 GGP; glucosinolate gamma-glutamyl hydrolase [EC:3.4.19.16]
  3.4.21 Serine endopeptidases
    3.4.21.1 chymotrypsin
      K01310 CTRB; chymotrypsin [EC:3.4.21.1]
    3.4.21.2 chymotrypsin C
      K01311 CTRC; chymotrypsin C [EC:3.4.21.2]
    3.4.21.3 metridin
    3.4.21.4 trypsin
      K01312 PRSS1_2_3; trypsin [EC:3.4.21.4]
    3.4.21.5 thrombin
      K01313 F2; coagulation factor II (thrombin) [EC:3.4.21.5]
    3.4.21.6 coagulation factor Xa
      K01314 F10; coagulation factor X [EC:3.4.21.6]
    3.4.21.7 plasmin
      K01315 PLG; plasminogen [EC:3.4.21.7]
    3.4.21.9 enteropeptidase
      K01316 TMPRSS15, PRSS7; enterokinase [EC:3.4.21.9]
    3.4.21.10 acrosin
      K01317 ACR; acrosin [EC:3.4.21.10]
    3.4.21.12 alpha-lytic endopeptidase
      K20136 alpha-LP; alpha-lytic endopeptidase [EC:3.4.21.12]
    3.4.21.19 glutamyl endopeptidase
      K01318 sspA; glutamyl endopeptidase [EC:3.4.21.19]
    3.4.21.20 cathepsin G
      K01319 CTSG; cathepsin G [EC:3.4.21.20]
    3.4.21.21 coagulation factor VIIa
      K01320 F7; coagulation factor VII [EC:3.4.21.21]
    3.4.21.22 coagulation factor IXa
      K01321 F9; coagulation factor IX (Christmas factor) [EC:3.4.21.22]
    3.4.21.25 cucumisin
    3.4.21.26 prolyl oligopeptidase
      K01322 PREP; prolyl oligopeptidase [EC:3.4.21.26]
    3.4.21.27 coagulation factor XIa
      K01323 F11; coagulation factor XI [EC:3.4.21.27]
    3.4.21.32 brachyurin
    3.4.21.34 plasma kallikrein
      K01324 KLKB1; plasma kallikrein [EC:3.4.21.34]
    3.4.21.35 tissue kallikrein
      K01325 KLK1_2; tissue kallikrein [EC:3.4.21.35]
    3.4.21.36 pancreatic elastase
      K01326 CELA1; pancreatic elastase I [EC:3.4.21.36]
    3.4.21.37 leukocyte elastase
      K01327 ELANE; leukocyte elastase [EC:3.4.21.37]
    3.4.21.38 coagulation factor XIIa
      K01328 F12; coagulation factor XII (Hageman factor) [EC:3.4.21.38]
    3.4.21.39 chymase
      K01329 CMA1; chymase [EC:3.4.21.39]
    3.4.21.41 complement subcomponent C_overbar_1r_
      K01330 C1R; complement component 1, r subcomponent [EC:3.4.21.41]
    3.4.21.42 complement subcomponent C_overbar_1s_
      K01331 C1S; complement component 1, s subcomponent [EC:3.4.21.42]
    3.4.21.43 classical-complement-pathway C3/C5 convertase
      K01332 C2; complement component 2 [EC:3.4.21.43]
    3.4.21.45 complement factor I
      K01333 CFI; complement factor I [EC:3.4.21.45]
    3.4.21.46 complement factor D
      K01334 CFD; complement factor D [EC:3.4.21.46]
    3.4.21.47 alternative-complement-pathway C3/C5 convertase
      K01335 CFB; complement factor B [EC:3.4.21.47]
    3.4.21.48 cerevisin
      K01336 PRB1; cerevisin [EC:3.4.21.48 3.4.21.-]
    3.4.21.49 hypodermin C
      K20752 E3.4.21.49; hypodermin C [EC:3.4.21.49]
    3.4.21.50 lysyl endopeptidase
      K01337 E3.4.21.50; lysyl endopeptidase [EC:3.4.21.50]
    3.4.21.53 endopeptidase La
      K01338 lon; ATP-dependent Lon protease [EC:3.4.21.53]
      K04076 lonB; ATP-dependent Lon protease [EC:3.4.21.53]
      K08675 LONP1, PRSS15, PIM1; ATP-dependent Lon protease [EC:3.4.21.53]
    3.4.21.54 gamma-renin
      K01339 KLK16; g-renin [EC:3.4.21.54]
    3.4.21.55 venombin AB
    3.4.21.57 leucyl endopeptidase
    3.4.21.59 tryptase
      K01340 E3.4.21.59; tryptase [EC:3.4.21.59]
    3.4.21.60 scutelarin
    3.4.21.61 kexin
      K01341 KEX2; kexin [EC:3.4.21.61]
    3.4.21.62 subtilisin
      K01342 aprE; subtilisin [EC:3.4.21.62]
    3.4.21.63 oryzin
      K18549 ALP; oryzin [EC:3.4.21.63]
    3.4.21.64 peptidase K
    3.4.21.65 thermomycolin
    3.4.21.66 thermitase
      K08651 E3.4.21.66; thermitase [EC:3.4.21.66]
    3.4.21.67 endopeptidase So
    3.4.21.68 t-plasminogen activator
      K01343 PLAT; tissue plasminogen activator [EC:3.4.21.68]
    3.4.21.69 activated protein C (thrombin-activated peptidase)
      K01344 PROC; protein C (activated) [EC:3.4.21.69]
    3.4.21.70 pancreatic endopeptidase E
      K01345 CELA3; pancreatic endopeptidase E [EC:3.4.21.70]
    3.4.21.71 pancreatic elastase II
      K01346 CELA2; pancreatic elastase II [EC:3.4.21.71]
    3.4.21.72 IgA-specific serine endopeptidase
      K01347 iga; IgA-specific serine endopeptidase [EC:3.4.21.72]
    3.4.21.73 u-plasminogen activator
      K01348 PLAU; urokinase plasminogen activator [EC:3.4.21.73]
    3.4.21.74 venombin A
      K20137 BX; venombin A [EC:3.4.21.74]
    3.4.21.75 furin
      K01349 FURIN, PCSK3; furin [EC:3.4.21.75]
    3.4.21.76 myeloblastin
      K01350 PRTN3; myeloblastin [EC:3.4.21.76]
    3.4.21.77 semenogelase
      K01351 KLK3, PSA; semenogelase [EC:3.4.21.77]
    3.4.21.78 granzyme A
      K01352 GZMA; granzyme A [EC:3.4.21.78]
    3.4.21.79 granzyme B
      K01353 GZMB; granzyme B [EC:3.4.21.79]
    3.4.21.80 streptogrisin A
      K18544 sprA; streptogrisin A [EC:3.4.21.80]
    3.4.21.81 streptogrisin B
      K18545 sprB; streptogrisin B [EC:3.4.21.81]
    3.4.21.82 glutamyl endopeptidase II
      K18548 sprE; glutamyl endopeptidase II [EC:3.4.21.82]
    3.4.21.83 oligopeptidase B
      K01354 ptrB; oligopeptidase B [EC:3.4.21.83]
    3.4.21.84 limulus clotting factor _overbar_C_
      K22079 E3.4.21.84; limulus clotting factor C [EC:3.4.21.84]
    3.4.21.85 limulus clotting factor _overbar_B_
      K22080 E3.4.21.85; limulus clotting factor B [EC:3.4.21.85]
    3.4.21.86 limulus clotting enzyme
      K20753 E3.4.21.86; limulus clotting enzyme [EC:3.4.21.86]
    3.4.21.88 repressor LexA
      K01356 lexA; repressor LexA [EC:3.4.21.88]
    3.4.21.89 signal peptidase I
      K03100 lepB; signal peptidase I [EC:3.4.21.89]
      K13280 SEC11, sipW; signal peptidase I [EC:3.4.21.89]
    3.4.21.90 togavirin
      K25929 C; Alphavirus capsid protein [EC:3.4.21.90]
    3.4.21.91 flavivirin
      K25328 NS3; Flavivirus serine protease NS3 catalytic subunit [EC:3.4.21.91 3.6.1.15 5.6.2.6]
    3.4.21.92 endopeptidase Clp
      K01358 clpP, CLPP; ATP-dependent Clp protease, protease subunit [EC:3.4.21.92]
    3.4.21.93 proprotein convertase 1
      K01359 PCSK1; proprotein convertase subtilisin/kexin type 1 [EC:3.4.21.93]
    3.4.21.94 proprotein convertase 2
      K01360 PCSK2; proprotein convertase subtilisin/kexin type 2 [EC:3.4.21.94]
    3.4.21.95 snake venom factor V activator
    3.4.21.96 lactocepin
      K01361 E3.4.21.96; lactocepin [EC:3.4.21.96]
    3.4.21.97 assemblin
      K21078 UL80; Cytomegalovirus capsid scaffolding protein [EC:3.4.21.97]
      K25930 assemblin; Herpesviridae assemblin [EC:3.4.21.97]
      K26507 BVRF2; Lymphocryptovirus capsid scaffolding protein [EC:3.4.21.97]
    3.4.21.98 hepacivirin
      K22273 NS3; Hepatitis C virus serine protease / helicase NS3 [EC:3.4.21.98 3.6.1.15 5.6.2.6]
    3.4.21.99 spermosin
      K20751 E3.4.21.99; spermosin [EC:3.4.21.99]
    3.4.21.100 sedolisin
      K05998 E3.4.21.100; pseudomonalisin [EC:3.4.21.100]
    3.4.21.101 xanthomonalisin
      K05999 E3.4.21.101; xanthomonalisin [EC:3.4.21.101]
    3.4.21.102 C-terminal processing peptidase
      K03797 E3.4.21.102, prc, ctpA; carboxyl-terminal processing protease [EC:3.4.21.102]
    3.4.21.103 physarolisin
      K20756 E3.4.21.103; physarolisin [EC:3.4.21.103]
    3.4.21.104 mannan-binding lectin-associated serine protease-2
      K03993 MASP2; mannan-binding lectin serine protease 2 [EC:3.4.21.104]
    3.4.21.105 rhomboid protease
      K02441 glpG; rhomboid protease GlpG [EC:3.4.21.105]
      K02857 RHBDL1_2_3; rhomboid-related protein 1/2/3 [EC:3.4.21.105]
      K07059 rho2; rhomboid family protease [EC:3.4.21.105]
      K09650 PARL, PSARL, PCP1; rhomboid-like protein [EC:3.4.21.105]
      K09651 RHBDD1, RHBDL4; rhomboid-related protein 4 [EC:3.4.21.105]
      K19225 gluP; rhomboid protease GluP [EC:3.4.21.105]
      K23461 RHO; rhomboid [EC:3.4.21.105]
      K27605 RBL; rhomboid-like protein, plant [EC:3.4.21.105]
      K28366 rho1; rhomboid family protease [EC:3.4.21.105]
    3.4.21.106 hepsin
      K08665 HPN; hepsin [EC:3.4.21.106]
    3.4.21.107 peptidase Do
      K04771 degP, htrA; serine protease Do [EC:3.4.21.107]
    3.4.21.108 HtrA2 peptidase
      K08669 HTRA2, PRSS25; HtrA serine peptidase 2 [EC:3.4.21.108]
    3.4.21.109 matriptase
      K08670 ST14, PRSS14; suppressor of tumorigenicity protein 14 [EC:3.4.21.109]
    3.4.21.110 C5a peptidase
      K08652 C5AP, scpA, scpB; C5a peptidase [EC:3.4.21.110]
    3.4.21.111 aqualysin 1
      K20754 pstI; aqualysin 1 [EC:3.4.21.111]
    3.4.21.112 site-1 protease
      K08653 MBTPS1; membrane-bound transcription factor site-1 protease [EC:3.4.21.112]
    3.4.21.113 pestivirus NS3 polyprotein peptidase
      K26798 NS3; Bovine viral diarrhea virus 1 serine protease NS3 [EC:3.4.21.113 3.6.1.15 5.6.2.6]
    3.4.21.114 equine arterivirus serine peptidase
      K26799 Nsp4; Equine arterivirus serine peptidase [EC:3.4.21.114]
    3.4.21.115 infectious pancreatic necrosis birnavirus Vp4 peptidase
      K26800 VP4; Infectious pancreatic necrosis birnavirus Vp4 peptidase [EC:3.4.21.115]
    3.4.21.116 SpoIVB peptidase
      K06399 spoIVB; stage IV sporulation protein B [EC:3.4.21.116]
    3.4.21.117 stratum corneum chymotryptic enzyme
      K08668 KLK7, PRSS6; kallikrein 7 [EC:3.4.21.117]
    3.4.21.118 kallikrein 8
      K08650 KLK8, PRSS19; kallikrein 8 [EC:3.4.21.118]
    3.4.21.119 kallikrein 13
      K09463 KLK13; kallikrein 13 [EC:3.4.21.119]
    3.4.21.120 oviductin
      K20111 OVCH2; oviductin [EC:3.4.21.120]
    3.4.21.121 Lys-Lys/Arg-Xaa endopeptidase
      K20755 E3.4.21.121; Lys-Lys/Arg-Xaa endopeptidase [EC:3.4.21.121]
    3.4.21.122 transmembrane protease serine 2
      K09633 TMPRSS2; transmembrane protease serine 2 [EC:3.4.21.122]
    3.4.21.123 kumamolysin
      K08677 kscP, scpA; kumamolisin [EC:3.4.21.123]
  3.4.22 Cysteine endopeptidases
    3.4.22.1 cathepsin B
      K01363 CTSB; cathepsin B [EC:3.4.22.1]
    3.4.22.2 papain
      K06000 E3.4.22.2; papain [EC:3.4.22.2]
    3.4.22.3 ficain
    3.4.22.6 chymopapain
      K20738 E3.4.22.6; chymopapain [EC:3.4.22.6]
    3.4.22.7 asclepain
    3.4.22.8 clostripain
      K08587 cloSI; clostripain [EC:3.4.22.8]
    3.4.22.10 streptopain
      K01364 speB; streptopain [EC:3.4.22.10]
    3.4.22.14 actinidain
      K29078 E3.4.22.14; actinidain [EC:3.4.22.14]
    3.4.22.15 cathepsin L
      K01365 CTSL; cathepsin L [EC:3.4.22.15]
    3.4.22.16 cathepsin H
      K01366 CTSH; cathepsin H [EC:3.4.22.16]
    3.4.22.24 cathepsin T
    3.4.22.25 glycyl endopeptidase
      K20740 PPIV; glycyl endopeptidase [EC:3.4.22.25]
    3.4.22.26 cancer procoagulant
    3.4.22.27 cathepsin S
      K01368 CTSS; cathepsin S [EC:3.4.22.27]
    3.4.22.28 picornain 3C
      K25299 3C; Enterovirus protease 3C [EC:3.4.22.28]
      K25922 3C; Hepatitis A virus protease 3C [EC:3.4.22.28]
    3.4.22.29 picornain 2A
      K25293 2A; Enterovirus protease 2A [EC:3.4.22.29]
    3.4.22.30 caricain
      K20739 E3.4.22.30; caricain [EC:3.4.22.30]
    3.4.22.31 ananain
    3.4.22.32 stem bromelain
    3.4.22.33 fruit bromelain
    3.4.22.34 legumain
      K01369 LGMN; legumain [EC:3.4.22.34]
    3.4.22.35 histolysain
      K08570 EHCP; histolysain [EC:3.4.22.35]
    3.4.22.36 caspase-1
      K01370 CASP1; caspase 1 [EC:3.4.22.36]
    3.4.22.37 gingipain R
      K08589 rgpA_B; gingipain R [EC:3.4.22.37]
    3.4.22.38 cathepsin K
      K01371 CTSK; cathepsin K [EC:3.4.22.38]
    3.4.22.39 adenain
      K26012 L3; Adenoviridae endopeptidase [EC:3.4.22.39]
    3.4.22.40 bleomycin hydrolase
      K01372 BLMH, pepC; bleomycin hydrolase [EC:3.4.22.40]
    3.4.22.41 cathepsin F
      K01373 CTSF; cathepsin F [EC:3.4.22.41]
    3.4.22.42 cathepsin O
      K01374 CTSO; cathepsin O [EC:3.4.22.42]
    3.4.22.43 cathepsin V
      K01375 CTSL2, CTSV; cathepsin V [EC:3.4.22.43]
    3.4.22.44 nuclear-inclusion-a endopeptidase
      K26801 NIa-pro; Potyvirus nuclear-inclusion-a endopeptidase [EC:3.4.22.44]
    3.4.22.45 helper-component proteinase
    3.4.22.46 L-peptidase
    3.4.22.47 gingipain K
      K19237 kgp; gingipain K [EC:3.4.22.47]
    3.4.22.48 staphopain
      K08258 sspB2, sspP, scpA; staphopain A [EC:3.4.22.48]
    3.4.22.49 separase
      K02365 ESP1; separase [EC:3.4.22.49]
    3.4.22.50 V-cath endopeptidase
      K20741 VCATH; Baculoviridae V-cath endopeptidase [EC:3.4.22.50]
    3.4.22.51 cruzipain
      K08571 E3.4.22.51; cruzipain [EC:3.4.22.51]
    3.4.22.52 calpain-1
      K01367 CAPN1; calpain-1 [EC:3.4.22.52]
    3.4.22.53 calpain-2
      K03853 CAPN2; calpain-2 [EC:3.4.22.53]
    3.4.22.54 calpain-3
      K08573 CAPN3; calpain-3 [EC:3.4.22.54]
    3.4.22.55 caspase-2
      K02186 CASP2; caspase 2 [EC:3.4.22.55]
    3.4.22.56 caspase-3
      K02187 CASP3; caspase 3 [EC:3.4.22.56]
    3.4.22.57 caspase-4
      K04394 CASP4, CASP11; caspase 4 [EC:3.4.22.57 3.4.22.64]
    3.4.22.58 caspase-5
      K04395 CASP5; caspase 5 [EC:3.4.22.58]
    3.4.22.59 caspase-6
      K04396 CASP6; caspase 6 [EC:3.4.22.59]
    3.4.22.60 caspase-7
      K04397 CASP7; caspase 7 [EC:3.4.22.60]
    3.4.22.61 caspase-8
      K04398 CASP8; caspase 8 [EC:3.4.22.61]
    3.4.22.62 caspase-9
      K04399 CASP9; caspase 9 [EC:3.4.22.62]
    3.4.22.63 caspase-10
      K04400 CASP10; caspase 10 [EC:3.4.22.63]
    3.4.22.64 caspase-11
      K04394 CASP4, CASP11; caspase 4 [EC:3.4.22.57 3.4.22.64]
    3.4.22.65 peptidase 1 (mite)
      K29071 DERF1; peptidase 1 [EC:3.4.22.65]
    3.4.22.66 calicivirin
      K25325 NS6; Norovirus 3C-like protease [EC:3.4.22.66]
    3.4.22.67 zingipain
    3.4.22.68 Ulp1 peptidase
      K03345 SENP2, AXAM2; sentrin-specific protease 2 (axin associating molecule) [EC:3.4.22.68]
      K08592 SENP1; sentrin-specific protease 1 [EC:3.4.22.68]
      K08593 SENP3; sentrin-specific protease 3 [EC:3.4.22.68]
      K08594 SENP5; sentrin-specific protease 5 [EC:3.4.22.68]
      K08595 SENP6; sentrin-specific protease 6 [EC:3.4.22.68]
      K08596 SENP7; sentrin-specific protease 7 [EC:3.4.22.68]
      K08597 SENP8, NEDP1, DEN1; sentrin-specific protease 8 [EC:3.4.22.68]
      K16287 ULP1C_D; ubiquitin-like-specific protease 1C/D [EC:3.4.22.68]
    3.4.22.69 SARS coronavirus main proteinase
      K25015 nsp5; SARS coronavirus 3C-like proteinase [EC:3.4.22.69]
    3.4.22.70 sortase A
      K07284 srtA; sortase A [EC:3.4.22.70]
    3.4.22.71 sortase B
      K08600 srtB; sortase B [EC:3.4.22.71]
  3.4.23 Aspartic endopeptidases
    3.4.23.1 pepsin A
      K06002 PGA; pepsin A [EC:3.4.23.1]
    3.4.23.2 pepsin B
    3.4.23.3 gastricsin
      K01377 PGC; gastricsin [EC:3.4.23.3]
    3.4.23.4 chymosin
      K01378 CYM; chymosin [EC:3.4.23.4]
    3.4.23.5 cathepsin D
      K01379 CTSD; cathepsin D [EC:3.4.23.5]
    3.4.23.12 nepenthesin
    3.4.23.15 renin
      K01380 REN; renin [EC:3.4.23.15]
    3.4.23.16 HIV-1 retropepsin
      K22599 PR; HIV protease [EC:3.4.23.16 3.4.23.47]
    3.4.23.17 pro-opiomelanocortin converting enzyme
    3.4.23.18 aspergillopepsin I
      K06004 E3.4.23.18; aspergillopepsin I [EC:3.4.23.18]
    3.4.23.19 aspergillopepsin II
    3.4.23.20 penicillopepsin
      K28651 ASPA, PEPA; penicillopepsin [EC:3.4.23.20]
    3.4.23.21 rhizopuspepsin
    3.4.23.22 endothiapepsin
      K20737 EAPA; endothiapepsin [EC:3.4.23.22]
    3.4.23.23 mucorpepsin
      K01386 E3.4.23.23; mucorpepsin [EC:3.4.23.23]
    3.4.23.24 candidapepsin
      K06005 SAP; candidapepsin [EC:3.4.23.24]
    3.4.23.25 saccharopepsin
      K01381 PEP4; saccharopepsin [EC:3.4.23.25]
    3.4.23.26 rhodotorulapepsin
    3.4.23.28 acrocylindropepsin
    3.4.23.29 polyporopepsin
      K28941 E3.4.23.29; polyporopepsin [EC:3.4.23.29]
    3.4.23.30 pycnoporopepsin
    3.4.23.31 scytalidopepsin A
    3.4.23.32 scytalidopepsin B
      K20743 SGP; scytalidopepsin B [EC:3.4.23.32 3.4.26.2]
    3.4.23.34 cathepsin E
      K01382 CTSE; cathepsin E [EC:3.4.23.34]
    3.4.23.35 barrierpepsin
      K01383 BAR1; barrierpepsin [EC:3.4.23.35]
    3.4.23.36 signal peptidase II
      K03101 lspA; signal peptidase II [EC:3.4.23.36]
    3.4.23.38 plasmepsin I
      K06007 PMI; plasmepsin I [EC:3.4.23.38]
    3.4.23.39 plasmepsin II
      K06008 PMII, PMIII, PMIV; plasmepsin II/III/IV [EC:3.4.23.39]
    3.4.23.40 phytepsin
      K08245 E3.4.23.40; phytepsin [EC:3.4.23.40]
    3.4.23.41 yapsin 1
      K06009 YPS1_2; yapsin 1/2 [EC:3.4.23.41]
    3.4.23.42 thermopsin
      K01385 E3.4.23.42; thermopsin [EC:3.4.23.42]
    3.4.23.43 prepilin peptidase
      K02236 comC; leader peptidase (prepilin peptidase) / N-methyltransferase [EC:3.4.23.43 2.1.1.-]
      K02278 cpaA, tadV; prepilin peptidase CpaA [EC:3.4.23.43]
      K02464 gspO; general secretion pathway protein O [EC:3.4.23.43 2.1.1.-]
      K02506 hofD, hopD; leader peptidase HopD [EC:3.4.23.43]
      K02654 pilD, pppA; leader peptidase (prepilin peptidase) / N-methyltransferase [EC:3.4.23.43 2.1.1.-]
      K10966 tcpJ; toxin coregulated pilus biosynthesis protein J [EC:3.4.23.43 2.1.1.-]
    3.4.23.44 nodavirus endopeptidase
      K26802 alpha; Alphanodavirus capsid protein alpha [EC:3.4.23.44]
    3.4.23.45 memapsin 1
      K07747 BACE2; beta-site APP-cleaving enzyme 2 (memapsin 1) [EC:3.4.23.45]
    3.4.23.46 memapsin 2
      K04521 BACE1; beta-site APP-cleaving enzyme 1 (memapsin 2) [EC:3.4.23.46]
    3.4.23.47 HIV-2 retropepsin
      K22599 PR; HIV protease [EC:3.4.23.16 3.4.23.47]
    3.4.23.48 plasminogen activator Pla
      K08566 pla; plasminogen activator [EC:3.4.23.48]
    3.4.23.49 omptin
      K01355 ompT; omptin [EC:3.4.23.49]
    3.4.23.50 human endogenous retrovirus K endopeptidase
    3.4.23.51 HycI peptidase
      K08315 hycI; hydrogenase 3 maturation protease [EC:3.4.23.51]
    3.4.23.52 preflagellin peptidase
      K07991 flaK; archaeal preflagellin peptidase FlaK [EC:3.4.23.52]
  3.4.24 Metalloendopeptidases
    3.4.24.1 atrolysin A
    3.4.24.3 microbial collagenase
      K01387 colA; microbial collagenase [EC:3.4.24.3]
    3.4.24.6 leucolysin
    3.4.24.7 interstitial collagenase
      K01388 MMP1; matrix metalloproteinase-1 (interstitial collagenase) [EC:3.4.24.7]
    3.4.24.11 neprilysin
      K01389 MME, CD10; neprilysin [EC:3.4.24.11]
      K08635 MMEL1, NEP; neprilysin [EC:3.4.24.11]
    3.4.24.12 envelysin
      K19957 HE; envelysin [EC:3.4.24.12]
    3.4.24.13 IgA-specific metalloendopeptidase
      K01390 iga; IgA-specific metalloendopeptidase [EC:3.4.24.13]
    3.4.24.14 procollagen N-endopeptidase
      K08618 ADAMTS2; a disintegrin and metalloproteinase with thrombospondin motifs 2 [EC:3.4.24.14]
    3.4.24.15 thimet oligopeptidase
      K01392 THOP1; thimet oligopeptidase [EC:3.4.24.15]
    3.4.24.16 neurolysin
      K01393 NLN; neurolysin [EC:3.4.24.16]
    3.4.24.17 stromelysin 1
      K01394 MMP3; matrix metalloproteinase-3 (stromelysin 1, progelatinase) [EC:3.4.24.17]
    3.4.24.18 meprin A
      K01395 MEP1A; meprin A [EC:3.4.24.18]
    3.4.24.19 procollagen C-endopeptidase
      K05502 BMP1, TLD; bone morphogenetic protein 1 [EC:3.4.24.19]
    3.4.24.20 peptidyl-Lys metalloendopeptidase
      K08646 MEP; peptidyl-Lys metalloendopeptidase [EC:3.4.24.20]
    3.4.24.21 astacin
      K08076 E3.4.24.21; astacin [EC:3.4.24.21]
    3.4.24.22 stromelysin 2
      K01396 MMP10; matrix metalloproteinase-10 (stromelysin 2) [EC:3.4.24.22]
    3.4.24.23 matrilysin
      K01397 MMP7; matrix metalloproteinase-7 (matrilysin, uterine) [EC:3.4.24.23]
    3.4.24.24 gelatinase A
      K01398 MMP2; matrix metalloproteinase-2 (gelatinase A) [EC:3.4.24.24]
    3.4.24.25 vibriolysin
      K08604 hap, nprV; vibriolysin [EC:3.4.24.25]
    3.4.24.26 pseudolysin
      K01399 lasB; pseudolysin [EC:3.4.24.26]
    3.4.24.27 thermolysin
      K08603 npr; thermolysin [EC:3.4.24.27]
    3.4.24.28 bacillolysin
      K01400 nprE; bacillolysin [EC:3.4.24.28]
    3.4.24.29 aureolysin
      K01401 aur; aureolysin [EC:3.4.24.29]
    3.4.24.30 coccolysin
      K08605 gelE; coccolysin [EC:3.4.24.30]
    3.4.24.31 mycolysin
      K20744 npr; mycolysin [EC:3.4.24.31]
    3.4.24.32 beta-lytic metalloendopeptidase
      K20749 E3.4.24.32; beta-lytic metalloendopeptidase [EC:3.4.24.32]
    3.4.24.33 peptidyl-Asp metalloendopeptidase
      K23743 E3.4.24.33; peptidyl-Asp metalloendopeptidase [EC:3.4.24.33]
    3.4.24.34 neutrophil collagenase
      K01402 MMP8; matrix metalloproteinase-8 (neutrophil collagenase) [EC:3.4.24.34]
    3.4.24.35 gelatinase B
      K01403 MMP9; matrix metalloproteinase-9 (gelatinase B) [EC:3.4.24.35]
    3.4.24.36 leishmanolysin
      K01404 GP63; leishmanolysin [EC:3.4.24.36]
    3.4.24.37 saccharolysin
      K01405 PRD1; saccharolysin [EC:3.4.24.37]
    3.4.24.38 gametolysin
    3.4.24.39 deuterolysin
      K19305 NPII; deuterolysin [EC:3.4.24.39]
    3.4.24.40 serralysin
      K01406 prtC; serralysin [EC:3.4.24.40]
    3.4.24.41 atrolysin B
    3.4.24.42 atrolysin C
      K20746 E3.4.24.42; atrolysin C [EC:3.4.24.42]
    3.4.24.43 atroxase
      K20747 E3.4.24.43; atroxase [EC:3.4.24.43]
    3.4.24.44 atrolysin E
    3.4.24.45 atrolysin F
    3.4.24.46 adamalysin
    3.4.24.47 horrilysin
    3.4.24.48 ruberlysin
    3.4.24.49 bothropasin
      K20745 E3.4.24.49; bothropasin [EC:3.4.24.49]
    3.4.24.50 bothrolysin
    3.4.24.51 ophiolysin
    3.4.24.52 trimerelysin I
      K21897 E3.4.24.52; trimerelysin I [EC:3.4.24.52]
    3.4.24.53 trimerelysin II
    3.4.24.54 mucrolysin
    3.4.24.55 pitrilysin
      K01407 ptrA; protease III [EC:3.4.24.55]
    3.4.24.56 insulysin
      K01408 IDE, ide; insulysin [EC:3.4.24.56]
    3.4.24.57 O-sialoglycoprotein endopeptidase
    3.4.24.58 russellysin
      K20748 E3.4.24.58; russellysin [EC:3.4.24.58]
    3.4.24.59 mitochondrial intermediate peptidase
      K01410 MIPEP; mitochondrial intermediate peptidase [EC:3.4.24.59]
    3.4.24.60 dactylysin
    3.4.24.61 nardilysin
      K01411 NRD1; nardilysin [EC:3.4.24.61]
    3.4.24.62 magnolysin
    3.4.24.63 meprin B
      K08606 MEP1B; meprin B [EC:3.4.24.63]
    3.4.24.64 mitochondrial processing peptidase
      K01412 PMPCA, MAS2; mitochondrial-processing peptidase subunit alpha [EC:3.4.24.64]
      K17732 PMPCB, MAS1; mitochondrial-processing peptidase subunit beta [EC:3.4.24.64]
    3.4.24.65 macrophage elastase
      K01413 MMP12; matrix metalloproteinase-12 (macrophage elastase) [EC:3.4.24.65]
    3.4.24.66 choriolysin L
      K18542 LCE; choriolysin L [EC:3.4.24.66]
    3.4.24.67 choriolysin H
      K18543 HCE; choriolysin H [EC:3.4.24.67]
    3.4.24.68 tentoxilysin
      K08644 tetX; tentoxilysin [EC:3.4.24.68]
    3.4.24.69 bontoxilysin
      K06011 boNT; botulinum neurotoxin [EC:3.4.24.69]
    3.4.24.70 oligopeptidase A
      K01414 prlC; oligopeptidase A [EC:3.4.24.70]
    3.4.24.71 endothelin-converting enzyme 1
      K01415 ECE; endothelin-converting enzyme [EC:3.4.24.71]
    3.4.24.72 fibrolase
    3.4.24.73 jararhagin
      K20139 JG; jararhagin [EC:3.4.24.73]
    3.4.24.74 fragilysin
      K19959 bftP; fragilysin [EC:3.4.24.74]
    3.4.24.75 lysostaphin
      K08259 lytM; lysostaphin [EC:3.4.24.75]
    3.4.24.76 flavastacin
      K20138 P40; flavastacin [EC:3.4.24.76]
    3.4.24.77 snapalysin
      K01416 snpA; snapalysin [EC:3.4.24.77]
    3.4.24.78 gpr endopeptidase
      K06012 gpr; spore protease [EC:3.4.24.78]
    3.4.24.79 pappalysin-1
      K07762 PAPPA; pappalysin-1 [EC:3.4.24.79]
    3.4.24.80 membrane-type matrix metalloproteinase-1
      K07763 MMP14; matrix metalloproteinase-14 (membrane-inserted) [EC:3.4.24.80]
    3.4.24.81 ADAM10 endopeptidase
      K06704 ADAM10, CD156c; disintegrin and metalloproteinase domain-containing protein 10 [EC:3.4.24.81]
    3.4.24.82 ADAMTS-4 endopeptidase
      K07764 ADAMTS4; a disintegrin and metalloproteinase with thrombospondin motifs 4 [EC:3.4.24.82]
    3.4.24.83 anthrax lethal factor endopeptidase
      K08645 lef; anthrax lethal toxin endopeptidase [EC:3.4.24.83]
    3.4.24.84 Ste24 endopeptidase
      K06013 STE24; STE24 endopeptidase [EC:3.4.24.84]
    3.4.24.85 S2P endopeptidase
      K07765 MBTPS2; S2P endopeptidase [EC:3.4.24.85]
    3.4.24.86 ADAM 17 endopeptidase
      K06059 ADAM17, TACE, CD156b; disintegrin and metalloproteinase domain-containing protein 17 [EC:3.4.24.86]
    3.4.24.87 ADAMTS13 endopeptidase
      K08627 ADAMTS13; a disintegrin and metalloproteinase with thrombospondin motifs 13 [EC:3.4.24.87]
    3.4.24.89 Pro-Pro endopeptidase
      K20109 zmp1; Pro-Pro endopeptidase [EC:3.4.24.89]
  3.4.25 Threonine endopeptidases
    3.4.25.1 proteasome endopeptidase complex
      K02725 PSMA1; 20S proteasome subunit alpha 6 [EC:3.4.25.1]
      K02726 PSMA2; 20S proteasome subunit alpha 2 [EC:3.4.25.1]
      K02727 PSMA3; 20S proteasome subunit alpha 7 [EC:3.4.25.1]
      K02728 PSMA4; 20S proteasome subunit alpha 3 [EC:3.4.25.1]
      K02729 PSMA5; 20S proteasome subunit alpha 5 [EC:3.4.25.1]
      K02730 PSMA6; 20S proteasome subunit alpha 1 [EC:3.4.25.1]
      K02731 PSMA7; 20S proteasome subunit alpha 4 [EC:3.4.25.1]
      K02732 PSMB1; 20S proteasome subunit beta 6 [EC:3.4.25.1]
      K02733 PSMB10, MECL1; 20S proteasome subunit beta 10 [EC:3.4.25.1]
      K02734 PSMB2; 20S proteasome subunit beta 4 [EC:3.4.25.1]
      K02735 PSMB3; 20S proteasome subunit beta 3 [EC:3.4.25.1]
      K02736 PSMB4; 20S proteasome subunit beta 7 [EC:3.4.25.1]
      K02737 PSMB5; 20S proteasome subunit beta 5 [EC:3.4.25.1]
      K02738 PSMB6; 20S proteasome subunit beta 1 [EC:3.4.25.1]
      K02739 PSMB7; 20S proteasome subunit beta 2 [EC:3.4.25.1]
      K02740 PSMB8, LMP7; 20S proteasome subunit beta 8 [EC:3.4.25.1]
      K02741 PSMB9, LMP2; 20S proteasome subunit beta 9 [EC:3.4.25.1]
      K03432 psmA, prcA; proteasome alpha subunit [EC:3.4.25.1]
      K03433 psmB, prcB; proteasome beta subunit [EC:3.4.25.1]
      K11598 PSMB11; 20S proteasome subunit beta 11 [EC:3.4.25.1]
    3.4.25.2 HslU---HslV peptidase
      K01419 hslV, clpQ; ATP-dependent HslUV protease, peptidase subunit HslV [EC:3.4.25.2]
  3.4.26 Glutamic endopeptidases
    3.4.26.1 intramembrane prenyl-peptidase Rce1
      K08658 RCE1, FACE2; intramembrane prenyl-peptidase [EC:3.4.26.1]
    3.4.26.2 scytalidoglutamic peptidase
      K20743 SGP; scytalidopepsin B [EC:3.4.23.32 3.4.26.2]
